probable ATP-binding component of ABC transporter (PA4064)

Organism: Pseudomonas aeruginosa PAO1
Location: Cytoplasmic Membrane
Specific function: ATPase activity, ATP binding

Gene Ontology:
Function: ATPase activity; ATP binding